Caption: Apoptosis inducing signaling pathway mediated by p53, AKT, MAPK activation to suppress ROS generated by Ag-NPs .
Paper: A systematic review on silver nanoparticles-induced cytotoxicity: Physicochemical properties and perspectives. Mahmuda Akter, et al. J Adv Res. 2018 Jan;9:1-16. PMC6057238, F2
Pathway figure: Apoptosis inducing signaling pathway mediated by p53, AKT, MAPK activation to suppress ROS generated by Ag-NPs
